Regulator: KAT6A
Type: protein
Organism: Homo sapiens
Identifier: Q92794
Protein name: Histone acetyltransferase KAT6A

Targets:
- KAT6A up-regulates TP53 by acetylation at Lys120, Lys382; acting in KAT6A/KAT6B. PMID 23431171
- KAT6A up-regulates RUNX1 by binding; acting in KAT6A/KAT6B. PMID 11742995
- KAT6A up-regulates RUNX2 by binding; acting in KAT6A/KAT6B. PMID 11965546
- KAT6A is a component of KAT6A/KAT6B (complex). PMID 17694082
- KAT6A is a component of KAT6A/PML (complex). PMID 23431171
- KAT6A increases the expression of CCL3 by transcriptional regulation. PMID 12771199